# Trifunctional enzyme subunit beta, mitochondrial (gene HADHB, UniProt P55084, HMDBP00048, locus 2p23); also called 3-ketoacyl-CoA thiolase, Acetyl-CoA acyltransferase, Beta-ketothiolase, TP-beta

Organism: Homo sapiens
Type: enzyme
EC: 2.3.1.16
Location: Mitochondrion
General function: Involved in transferase activity, transferring acyl groups other than amino-acyl groups
Domains: Thiolase_C (PF02803), Thiolase_N (PF00108)

## Reactions
Acyl-CoA+Acetyl-CoA = Coenzyme A+3-oxoacyl-CoA (experimental data)
Acyl-CoA+Acetyl-CoA = Coenzyme A+3-Oxoacyl-CoA (experimental data; R00391)
reaction R00829 (experimental data)
reaction R00927 (experimental data)
reaction R01177 (experimental data)
reaction R03778 (experimental data)
reaction R03858 (experimental data)
reaction R03991 (experimental data)
reaction R04546 (experimental data)
reaction R04742 (experimental data)
reaction R04747 (experimental data)

## Associated metabolites
Succinyl-CoA; Octanoyl-CoA; 2-Methylacetoacetyl-CoA; Acetyl-CoA; Propionyl-CoA; Choloyl-CoA; Coenzyme A; Acetoacetyl-CoA; 3-Methylcrotonyl-CoA; Tetradecanoyl-CoA; 3a,7a-Dihydroxy-5b-cholestanoyl-CoA; Benzoyl-CoA; Lauroyl-CoA; 3-Oxotetradecanoyl-CoA; 3-Oxododecanoyl-CoA; 3-Oxodecanoyl-CoA; 3-Oxooctanoyl-CoA; 3-Oxohexanoyl-CoA; Chenodeoxycholoyl-CoA; 3-Oxohexadecanoyl-CoA; Decanoyl-CoA (n-C10:0CoA); Docosa-4,7,10,13,16-pentaenoyl CoA; 3a,7a,12a-Trihydroxy-5b-24-oxocholestanoyl-CoA; 3a,7a-Dihydroxy-5b-24-oxocholestanoyl-CoA; Chenodeoxyglycocholoyl-CoA; Palmityl-CoA; Heptadecanoyl CoA; Stearoyl-CoA; Eicosanoyl-CoA; Butyryl-CoA; Pentanoyl-CoA; Heptanoyl-CoA; Nonanoyl-CoA; Undecanoyl-CoA; Tetracosanoyl-CoA; Crotonoyl-CoA; Glutaconyl-CoA; trans-2-Hexenoyl-CoA; (2E)-Octenoyl-CoA; (2E)-Decenoyl-CoA; (2E)-Tetradecenoyl-CoA; 3Z-dodecenoyl-CoA; (2E)-Dodecenoyl-CoA; Isobutyryl-CoA; 2-Methylhexanoyl-CoA; Isovaleryl-CoA; Pristanoyl-CoA; 2-Methylbutyryl-CoA; Acrylyl-CoA; (2E)-Hexadecenoyl-CoA; trans-Octadec-2-enoyl-CoA; Hexanoyl-CoA; (3S)-3-Hydroxyadipyl-CoA; 3-Oxoadipyl-CoA

## Pathways
Carnitine palmitoyl transferase deficiency (I) (SMP00538); Carnitine palmitoyl transferase deficiency (II) (SMP00541); Ethylmalonic Encephalopathy (SMP00181); fatty acid beta-oxidation; Fatty acid elongation (map00062); Fatty Acid Elongation In Mitochondria (SMP00054); Fatty acid Metabolism (SMP00051); fatty acid metabolism; Glutaric Aciduria Type I (SMP00185); Long chain acyl-CoA dehydrogenase deficiency (LCAD) (SMP00539); Long-chain-3-hydroxyacyl-coa dehydrogenase deficiency (LCHAD) (SMP00544); Medium chain acyl-coa dehydrogenase deficiency (MCAD) (SMP00542); Mitochondrial Beta-Oxidation of Long Chain Saturated Fatty Acids (SMP00482); Mitochondrial Beta-Oxidation of Medium Chain Saturated Fatty Acids (SMP00481); Short Chain Acyl CoA Dehydrogenase Deficiency (SCAD Deficiency) (SMP00235); Trifunctional protein deficiency (SMP00545); Valine, leucine and isoleucine degradation (map00280); Valproic Acid Metabolism Pathway (SMP00635); Very-long-chain acyl coa dehydrogenase deficiency (VLCAD) (SMP00540)

## Gene Ontology
Biological process: fatty acid beta-oxidation; cardiolipin acyl-chain remodeling; glycerophospholipid biosynthetic process
Cellular component: mitochondrial inner membrane; endoplasmic reticulum; mitochondrial fatty acid beta-oxidation multienzyme complex; mitochondrial nucleoid; mitochondrial outer membrane
Function: catalytic activity; transferase activity; transferase activity, transferring acyl groups other than amino-acyl groups; transferase activity, transferring acyl groups
Molecular function: long-chain-3-hydroxyacyl-CoA dehydrogenase activity; enoyl-CoA hydratase activity; 3-hydroxyacyl-CoA dehydrogenase activity; long-chain-enoyl-CoA hydratase activity; acetyl-CoA C-acyltransferase activity; fatty-acyl-CoA binding; NAD binding
Process: metabolic process

## References
PMID 14702039, PMID 15815621, PMID 15489334, PMID 19608861, PMID 15242332, PMID 16959974, PMID 8135828, PMID 9259266, PMID 12665801, PMID 7958339, PMID 8163672, PMID 8651282, PMID 12754706